Statin-induced inhibition of the mevalonate pathway and structure of statins
Statin Treatment-Induced Development of Type 2 Diabetes: From Clinical Evidence to Mechanistic Insights. Unai Galicia-Garcia, et al. Int J Mol Sci. 2020 Jul;21(13):4725. PMC7369709, F1

Statin-induced inhibition of the mevalonate pathway and structure of statins. (A) Inhibition of HMG-CoA reductase significantly blocks the production of mevalonate, a necessary precursor for cholesterol synthesis. Mevalonate is the building block for a variety of other compounds. (B) Structural formulas of statins and HMG-CoA. The HMG-like moiety (in red) is conserved in all statins. The polar substituents responsible of pravastatin and rosuvastatin are colored in green.
